Curated model of A. baumannii AB5075 (BioModels MODEL2406250009): Glycerolipid metabolism
Organism: Acinetobacter baumannii AB5075
5 reactions and 8 genes.
The model assigns no subsystems; reactions are grouped by the KEGG pathway of their KEGG reaction, so a group may be only a fragment of its pathway.

1. Alcohol dehydrogenase (glycerol) (ALCD19), EC 1.1.1.72, 1.1.1.21
   D-Glyceraldehyde + H+ + NADH <-> Glycerol + NAD+  (cytosol)
   Genes: ABUW_1624 or ABUW_2057

2. Glycerol kinase (GLYK), EC 2.7.1.30
   ATP + Glycerol -> ADP + Glycerol 3-phosphate + H+  (cytosol)
   Genes: ABUW_0911

3. Glycerol-3-phosphatase (G3PT), EC 3.1.3.21, 3.1.3.2
   Glycerol 3-phosphate + H2O -> Glycerol + Phosphate  (cytosol)
   Genes: ABUW_2480 or ABUW_3230

4. D-Glyceraldehyde dehydrogenase (GLYALDDr), EC 1.2.1.3
   D-Glyceraldehyde + H2O + NAD+ -> (R)-Glycerate + 2 H+ + NADH  (cytosol)
   Genes: ABUW_1621 or ABUW_2496

5. Glycerate kinase (GLYCK), EC 2.7.1.31
   ATP + (R)-Glycerate -> 3-Phospho-D-glycerate + ADP + H+  (cytosol)
   Genes: ABUW_0943